MYSM1-KAT2B (MYSM1-KAT2B (2A-DUB-p/CAF))
Signalling relations curated in SPIKE. Organism: Homo sapiens.
This complex is involved in gene activation by deubiquitination and acetylation.

Mol Cell 27:609-621. 2007

Complex with members: MYSM1, KAT2B